Reaction: pyruvate oxime:oxygen oxidoreductase (nitrite-forming)
KEGG reaction R13692

[Equation]
Pyruvate oxime + Oxygen <=> Pyruvate + Nitrite
